A compound

[Properties]
  Formula: C66H75Cl2N9O24
  Exact mass: 1447.4302
  Mol weight: 1449.25

[Reactions]
  dTDP-L-epivancosamine + Desvancosaminyl-vancomycin <=> dTDP + this compound (R10595, EC 2.4.1.311)

This compound is Chloroorienticin B.
KEGG compound C20721

[Cross-references]
  CAS: 118373-81-2
  PubChem: 254741190
